Pathway figure: Model for signal mediated regulation of Star-PAP to differentially control the 3′-end processing of distinct target messages
Paper: Poly(A) polymerase (PAP) diversity in gene expression – Star-PAP vs canonical PAP. Rakesh S. Laishram. FEBS Lett. 2014 Jun 27;588(14):2185-2197. PMC6309179, F4

Caption: Model for signal mediated regulation of Star-PAP to differentially control the 3′-end processing of distinct target messages. Various signal transduction components integrate into the Star-PAP 3′-end processing complex downstream of the signalling pathway, to regulate different target genes. In this model, casein kinase (isoforms α and ε) works downstream of oxidative stress to specifically regulate stress response genes HO-1 and NQO-1 through Star-PAP. On the other hand, PKCδ works in concert with DNA damage signal to regulate proapoptotic gene BIK through Star-PAP. The PKCδ mediated pathway is independent of oxidative stress regulation and vice versa. Thus, Star-PAP acts as a central regulatory molecule at the 3′-end of a gene that differentially controls the expression of target genes through various kinases and signalling molecules.
